# neuropeptides B/W receptor 1
KEGG ortholog K05268
Symbol: NPBWR1

[Pathways]
  Neuroactive ligand-receptor interaction (map04080)

[Functional classification]
  KEGG Orthology (KO) > Brite Hierarchies > Protein families: signaling and cellular processes > G protein-coupled receptors
  G protein-coupled receptors > Rhodopsin family > Peptide > Neuropeptide W / neuropeptide B

[Genes in model organisms]
  Homo sapiens (human): NPBWR1
  Mus musculus (house mouse): Npbwr1
  Rattus norvegicus (rat): Npbwr1

[Cross-references]
  GO: 0008188 0004985

[References]
  O'Dowd BF et al. The cloning and chromosomal mapping of two novel human opioid-somatostatin-like receptor genes, GPR7 and GPR8, expressed in discrete areas of the brain. Genomics 28:84-91 (1995) PMID:7590751
